MNXR119597: reaction in the MetaNetX namespace

Reaction: ardeemin FQ (MNXM1100784) + dimethylallyl diphosphate (MNXM132) = diphosphate (MNXM11) + ardeemin (MNXM148084)
Mass and charge balanced.
Compounds:
- ardeemin FQ (MNXM1100784; metacycM:CPD-16984), C21H18N4O2, charge 0, SMILES C[C@@H]1C(=O)N[C@@H](CC2=CNC3=CC=CC=C23)C2=NC3=CC=CC=C3C(=O)N21
- dimethylallyl diphosphate (MNXM132; chebi:57623), C5H9O7P2, charge -3, SMILES CC(C)=CCOP(=O)([O-])OP(=O)([O-])[O-]
- diphosphate (MNXM11; chebi:33019), HO7P2, charge -3, SMILES [H]OP(=O)([O-])OP(=O)([O-])[O-]
- ardeemin (MNXM148084; metacycM:CPD-16985), C26H26N4O2, charge 0, SMILES C=CC(C)(C)[C@@]12C[C@H]3C4=NC5=CC=CC=C5C(=O)N4[C@H](C)C(=O)N3C1NC1=CC=CC=C12
EC numbers: 2.5.1

The same reaction in each source database:
- MetaCyc RXN-15763: prenyl diphosphate + ardeemin FQ => ardeemin + diphosphate
- ModelSEED rxn43555: DMAPP + ardeemin FQ = PPi + H+ + ardeemin
